Tolnaftate
Rattus norvegicus, Comparative Toxicogenomics Database, MeSH D014047

Effects on cell and tissue processes:
- Tolnaftate results in decreased cholesterol biosynthetic process, in Lens, Crystalline, Cells, Cultured (PMID 34890705)
- [Tolnaftate results in decreased cholesterol biosynthetic process] which results in decreased abundance of Cholesterol, in Lens, Crystalline, Cells, Cultured (PMID 34890705)
- Tolnaftate affects glutathione metabolic process, in Lens, Crystalline, Cells, Cultured (PMID 34890705)
- [Tolnaftate affects glutathione metabolic process] which results in decreased abundance of Glutathione, in Lens, Crystalline, Cells, Cultured (PMID 34890705)
- Tolnaftate affects maintenance of lens transparency, in Lens, Crystalline, Cells, Cultured (PMID 34890705)
